BTG1: pathway-derived functional interactions
Reactome functional interaction network. Organism: Homo sapiens.

BTG1 is acted on by [expression control] FOXA1, POU2F2, STAT3, TBP.
BTG1 is functionally linked, without direction, to [same reaction] CHAF1A, PRMT1.